# S-adenosyl-L-methionine:(S)-norreticuline 7-O-methyltransferase
KEGG reaction R11731

Equation:
(S)-Norreticuline + S-Adenosyl-L-methionine <=> (S)-Norlaudanine + S-Adenosyl-L-homocysteine

Compounds:
- S-Adenosyl-L-methionine (C00019, C15H22N6O5S)
- S-Adenosyl-L-homocysteine (C00021, C14H20N6O5S)
- (S)-Norreticuline (C06520, C18H21NO4)
- (S)-Norlaudanine (C21630, C19H23NO4)

Substrate-product pairs:
- (S)-Norreticuline / (S)-Norlaudanine (RC00392)

Pathways:
- Isoquinoline alkaloid biosynthesis (map00950)
- Biosynthesis of secondary metabolites (map01110)

Enzymes:
- (EC 2.1.1.-)

Orthologs:
- norreticuline-7-O-methyltransferase (N7OMT, K22088)
